Organism: Homo sapiens

Regulation collected from pathway and interaction resources:
- NOD2 (Nucleotide-binding oligomerization domain-containing protein 2) acts on [this gene product] [HINT, HPRD, InnateDB, IntAct, Lit-BM-17, Macrophage; PMID 16203728, 16714539, 19266573, 30833792, 18684957, 19853919, 16714530]
- ERBB2 (Receptor tyrosine-protein kinase erbB-2) acts on [this gene product] [BioGRID, CA1, Cui2007, ELM, HINT, HPRD, InnateDB, LMPID, PhosphoPoint, Wang; PMID 12444095, 22564389, 11279080, 10878805, 11278603, 18316330]
- ARVCF (Splicing regulator ARVCF) activates [this gene product] [ELM, HINT, HPRD, InnateDB, Lit-BM-17, SIGNOR; PMID 11821434, 22087225, 22889411, 24550280, 15123239]
- CTNND2 (Catenin delta-2) activates [this gene product] [ELM, HPRD, SIGNOR; PMID 10896674, 11729199, 11821434, 22889411, 24550280]
- FOXP3 (Forkhead box protein P3) regulates transcription of [this gene product] [HTRIdb; PMID 20554955]
- hsa-miR-141-3p targets the mRNA of [this gene product] [miRecords; PMID 20005803]
- hsa-miR-200a-3p targets the mRNA of [this gene product] [miRecords; PMID 20005803]
- hsa-miR-200b-3p targets the mRNA of [this gene product] [miRecords; PMID 20005803]
- hsa-miR-429 targets the mRNA of [this gene product] [miRecords; PMID 20005803]
- Binding partners, no direction known: APC [HINT, InnateDB, SPIKE; PMID 15123239, 20936779]; CD44 [Cui2007, Wang]; CTNNB1 [InnateDB, SPIKE; PMID 15123239, 12047349]; DLG4 [CA1, Cui2007, HPRD, Wang; PMID 11279080]; DST [Cui2007, HPRD, Lit-BM-17, NetPath, Wang; PMID 11375975]; EPS8 [Cui2007, Wang]; [this gene product] [HINT, HPRD; PMID 11278603, 16737969, 31654425, 34171344]; GRIN2C [HINT, InnateDB; PMID 11278603, 15123239]; ITGB4 [Cui2007, HPRD, Lit-BM-17, NetPath, SPIKE, Wang; PMID 11375975, 16713569]; KCNA4 [HINT, InnateDB; PMID 11278603, 15123239]; LRRC1 [HPRD, InnateDB; PMID 11440998]; SHOC2 [HPRD, IntAct, SPIKE; PMID 16301319, 17145710]; SMAD4 [Cui2007, HPRD, NetPath, SPIKE, Wang; PMID 12650946]; SMAD7 [Cui2007, HPRD, NetPath, SPIKE, Wang; PMID 12650946]; ZFYVE9 [HPRD, SPIKE; PMID 15231748]

Intercellular roles and location: ecm, extracellular, intracellular, plasma membrane
SignaLink pathways: TGF

Target: ERBIN
Identifier: Q96RT1
Protein name: Erbin